Text mining of the figure suggests these Homo sapiens genes: SOCS3, TNF, HMGB1, STAT3

Caption: Activation of the vagus nerve leads to the release of acetylcholine (Ach) that binds to α-7 nicotinic receptors (α7 nAChR) on cytokine producing cells. This inhibits the activation of NF-κB and activates STAT3 phosphorylation. Phosphorylated STAT3 triggers an antiinflammatory signal by increasing SOCS3 expression, which suppresses signaling from cytokine receptors. Together, these signals prevent the release of TNF, HMGB1, and other cytokines implicated in the pathogenesis of inflammatory disease.
Paper: Fat meets the cholinergic antiinflammatory pathway. Kevin J. Tracey. J Exp Med. 2005 Oct 17;202(8):1017-1021. PMC2213208, Figure 1
Pathway figure: Activation of the vagus nerve leads to the release of acetylcholine (Ach) that binds to Alpha-7 nicotinic receptors (A7 nAChR) on cytokine producing cells
